ADAR: pathway-derived functional interactions
Reactome functional interaction network. Organism: Homo sapiens.

ADAR inhibits (-) and is acted on by [activation, inhibition] ILF3, PRKRA.
ADAR is acted on by [activation, same complex, shared input] EIF2AK2.
ADAR is acted on by [expression control, same reaction] STAT1.
ADAR is acted on by [expression control] STAT2.
ADAR is functionally linked, without direction, to [same reaction] CENPS, CENPX, DNAJC3, DUS2, FAAP100, FAAP20, FAAP24, FANCA, FANCB, FANCC, FANCE, FANCF, FANCG, FANCL, FANCM, HSPA1B, HSPA8, NCK1, NPM1, SPHK1, STAT3, TARBP2.